Pseudomonas aeruginosa PA14 (BioModels MODEL2205090001): Tetracycline biosynthesis
Organism: Pseudomonas aeruginosa UCBPP-PA14
1 reaction and 4 genes.
The model assigns no subsystems; reactions are grouped by the KEGG pathway of their KEGG reaction, so a group may be only a fragment of its pathway.

reaction | equation | compartment | EC | gene rule | PMID
Acetyl-CoA carboxylase | Acetyl-CoA + ATP + Bicarbonate -> ADP + H+ + Malonyl-CoA + Phosphate | cytosol | 6.4.1.2, 6.3.4.14 | PA14_17270 and PA14_64100 and PA14_64110 and PA14_23860 | -

Genes: PA14_17270, PA14_64100, PA14_64110, PA14_23860